Pathway figure: Proposed pathway for conversion from CA to DCA via 7Alpha-dehydroxylation
Paper: Contribution of Inhibitory Metabolites and Competition for Nutrients to Colonization Resistance against Clostridioides difficile by Commensal Clostridium. Amber D. Reed, et al. Microorganisms. 2021 Feb;9(2):371. PMC7918557, Figure 2

Caption: Proposed pathway for conversion from CA to DCA via 7α-dehydroxylation. This metabolic pathway converts CA to DCA or converts CDCA to LCA in eight steps. Abb. BaiB, bile acid-coenzyme A ligase; BaiA2, 3α-hydroxysteroid dehydrogenase; BaiCD, 7α-hydroxy-3-oxo-Δ4-cholenoic acid oxidoreductase; BaiE, bile acid 7α-dehydratase; BaiF, bile acid coenzyme A transferase/hydrolase; BaiH, 7β -hydroxy-3-oxo-Δ4-cholenoic acid oxidoreductase; CA, cholate; DCA, deoxycholate.
